# Sfmbt (Scm-related gene containing four mbt domains)

Organism: Drosophila melanogaster
Source: DroID transcription factor to gene interactions

Targets from modENCODE-24-JAN-11 (639):
Mpcp2 NAT1 Pitslre lap capu RanBPM CG6195 CG4022 Men-b ph-d His2Av krimp lbl wdb awd SdhA ptc Cul1 mip120 Noa36 Br140 CG42556 so mRpL17 Bgb
MED1 ph-p NFAT CG7156 CycB toy CG10492 CG17977 pyx C15 Ankle2 CG45105 Gclc Mmp2 CG11145 l(3)L1231 ss Dgp-1 prd CG17544 SoxN Tomosyn Mco4 Dp dhd
trbl CR31958 14-3-3epsilon trbd caup Poxn lncRNA:CR42862 Incenp Awh Su(Tpl) ball slp1 FBgn0261014 PolZ2 CG32532 D ND-B18 PIG-B eyg Tpi Dsor1 Diap1 p23 CG5087 rdx
Nup153 CG14339 Not1 CG1998 Plp Dpit47 CG13760 ben Nap1 Su(z)2 CG3434 wdn His3.3B CG34434 CG10462 Clc cwo dve Syx6 SkpA Dll CG13531 Su(var)3-7 CG12096 Galphai
Sp1 Trx2 Debcl trh CG17778 CG17841 tin CG18528 Dr CG5273 CG3552 Tmep FBgn0004009 Acbp1 Lim1 B52 CG8861 Pvf1 bi Gga CG5823 adp ckn CG9784 Rh5
CG1943 CG2924 mor exex Actn Pcf11 Pep Zip89B CG14440 Shmt CNBP Nepl8 CG2182 PhKgamma zfh1 faf Mbs kdn B-H2 CG31960 CG5953 Stt3A Ncoa6 FBgn0267727 CG4318
Prp3 Iswi CG32812 CG1416 Paip2 elav nub pad CG3505 UQCR-Q AGO1 Akap200 Ykt6 r2d2 Kots cype Fcp3C twi CG1607 capt Rpn8 cer aPKC Bap60 zpg
CG32795 Dhc64C sr chic mthl9 Prip inc pan Usp5 Hrb87F amx CG10916 Set2 CG9849 hyx CG8031 osi slp2 gsb CG31798 eEF2 RpL23 eRF3 Dlic CG15927
CG4293 Pus1 CG32590 Calr CkIIbeta CG10366 Rbf Fer2LCH Lis-1 Hrb98DE mts stc Ythdc1 akirin Piezo CG1598 Srx CycT e(y)3 noc Phf7 Clamp CG13949 CG2225 jumu
opa Sox102F lncRNA:CR32111 CG11638 x16 mei-W68 FBgn0000054 SC35 CG10948 CG8369 ATPsynC lab dnc dco Rcd1 cg msi lbe FBgn0013984 fd96Cb CG12010 dpp CG11382 Tsp39D rib
ap Vha68-2 TrxT Teh1 Gbeta5 FBgn0259704 CG7744 PolrMT milt CG8468 BtbVII HmgD Xpac CG31626 step Sema2b MTA1-like dac CG6023 Optix FBgn0261613 Fsn grn Hph dysf
CG5674 cnn CG44838 FoxK spoon Capr ArgRS-m Xrp1 RpS2 pea blw Cpsf6 mEFTu1 dmt ems RpL22 CG30467 sli CG9281 Syp Tao psq CG2126 CG6983 Poxm
CG18262 FBgn0265434 Dok en Sin3A galectin CG12159 Pbp49 Rubicon Hel25E p53 Doc3 Nelf-A CG10055 retn Sema1b FBgn0259705 ebi Mi-2 Hrb27C abd-A nudC hdm CG3726 salm
drm RasGAP1 mRpL32 CG31141 CG12099 CG11050 Atpalpha Hacd2 glo crp pnt HPS4 qless Zpr1 CG5886 CG5742 Amph D2hgdh gsb-n Gsc COX5A tral disco Lk6 Rca1
Vsx1 Dhdds FBgn0021818 alpha-Man-Ia Cerk vvl cnc H15 CG42340 CG17816 FBgn0027885 fax Der-1 CG6465 CG2926 mid unpg ec CG9674 wit CG13625 CG12054 Ufl1 Lam Flo2
CG14441 CG31211 CG14186 al l(1)G0289 Nf-YB RpL30 DCP2 cib Mvk Hsc70-3 nito Use1 tweek corto Mettl2 mirr Nt5c AP-2alpha CG6700 PNUTS CG17896 otp oc CBP
rump Hsf Cpsf160 Ufd1 phtf mei-P26 CG4198 Vsx2 nemy aos HGTX sti CG4860 T48 ocm CG3021 Mef2 sqd gcm Pdrg1 Csk bves lncRNA:CR46499 Sik3 CG7879
eIF1 Top1 MTPAP tws CG32263 Galt CG12896 Doc1 OdsH Pabp2 RpL28 Exn SCAP Keap1 Tango14 CG12236 CG3061 CG3337 Dh44 kis sba pum Rm62 nod RpS14a
smg ci Prp39 Rcd-1 tey sqz ro Oda CCT5 lilli peb Wbp2 ND-B8 Tudor-SN Atg5 CG7509 Pex10 vg CG4238 lobo CG2909 CG10597 AGO2 Bacc PEK
neur Rtnl1 Rpt3 Snx27 Synd Bka Rox8 FBgn0035987 LeuRS-m Ravus Septin5 Klp10A CG30403 CG9628 pzg hiw E5 Gp150 spi C3G CG6951 kni bon CG4332 chas
Gug PIG-K Dfd NTPase Orc2 tank CG14478 east CG15708 kuk CG11263 CG42788 Golgin97 tutl FBgn0035707 Reph Pfrx pkaap HmgZ Prx2 CG13398 CG9084 mas cad Zasp52
CG4042 Tpr2 Coop CG6051 Rsbp15 lig PCNA2 SNF4Agamma FBgn0000556 Asx Idh kcc CG33229 CG33672 l(2)k01209 Scr Sec23 CG33144 Usp16-45 Su(var)2-10 Sh3beta CG31522 eIF4A SF2 Larp4B
CG14795 pod1 TfIIEalpha CG12974 mRpL2 CG12991 Caf1-180 Scm RhoGEF2 CAHbeta pins elB kra CG1910 Hydr1 wds mRpS16 mab-21 Pcl SecS smash CG15601 FBgn0033466 nop5 P5cr-2
CG18659 CG17233 CG3823 CG32679 CG12581 CG14545 Tom yps rdgB uzip tacc pb SmD3 CG3918 Fer1HCH phol Sox21b Hexim Elp1 CG1888 inv nolo ITP FBgn0037636 CG32262
bsd CG31220 CG2691 brn dbo ey shot msb1l Hmt4-20 Hr39 Rack1 Wdr33 CtBP chinmo CDK2AP1 Slik CG5986 Doc2 FBgn0003887 Ccs usp SerRS-m par-1 pnr Herp
FBgn0005630 hlk RpS30 CtsF mod(mdg4) Act5C Pi3K92E tup Secp43 rtv mld Inx2 klar CG13003
